PTPRA (Homo sapiens): relations recorded in Comparative Toxicogenomics Database
Pathway Commons computed the links between genes from records about chemicals. Many just mean that two genes share a chemical or a treatment in the cited papers.

PTPRA is affected by 2,3,7,8-tetrachlorodibenzodioxine [PMID 19684285, 34747641]; CGP 52608 [PMID 28238834]; Mecamylamine [PMID 12588870]; N-methyl-N'-nitro-N-nitrosoguanidine [PMID 12634122]; Nicotine [PMID 12588870]; Resveratrol [PMID 12569576, 23557933]; acrolein [PMID 32699268]; all-trans-retinoic acid [PMID 23724009]; alpha-pinene [PMID 32699268]; aristolochic acid A [PMID 33212167]; atrazine [PMID 18585445, 22378314]; benzo[a]pyrene [PMID 27901495]; bisphenol A [PMID 30816183, 31601247, 33221593, 33243503, 36232920]; caffeine [PMID 35688186]; cocaine [PMID 12629581]; copper(II) sulfate [PMID 19549813]; geldanamycin [PMID 26705709]; hydrogen peroxide [PMID 20044591]; ivermectin [PMID 32959892]; menadione [PMID 20044591]; methylmercury chloride [PMID 23179753]; nickel sulfate [PMID 22714537]; ozone [PMID 32699268]; sodium arsenite [PMID 22714537]; thimerosal [PMID 27188386].
PTPRA is affected by trichostatin A [PMID 24935251]; tubocurarine [PMID 12588870]; urethane [PMID 28818685]; valproic acid [PMID 23179753]; volatile organic compound [PMID 32699268]; vorinostat [PMID 27188386].
PTPRA is in a complex with RORA.